Organism: Homo sapiens

Subunits
Bloom syndrome protein (BLM, UniProt P54132), EC 3.6.4.12. Participates in DNA replication and repair. Exhibits a magnesium-dependent ATP-dependent DNA-helicase activity that unwinds single- and double-stranded DNA in a 3'-5' direction. Involved in 5'-end resection of DNA during double-strand break (DSB) repair: unwinds DNA and recruits DNA2 which mediates the cleavage of 5'-ssDNA.
DNA topoisomerase 3-alpha (TOP3A, UniProt Q13472), EC 5.99.1.2. Releases the supercoiling and torsional tension of DNA introduced during the DNA replication and transcription by transiently cleaving and rejoining one strand of the DNA duplex. Introduces a single-strand break via transesterification at a target site in duplex DNA. The scissile phosphodiester is attacked by the catalytic tyrosine of the enzyme, resulting in the formation of a DNA-(5'-phosphotyrosyl)-enzyme intermediate and the expulsion of a 3'-OH DNA strand. The free DNA strand then undergoes passage around the unbroken strand thus removing DNA supercoils. Finally, in the religation step, the DNA 3'-OH attacks the covalent intermediate to expel the active-site tyrosine and restore the DNA phosphodiester backbone. Essential component of the RMI complex, a complex that plays an important role in the processing of homologous recombination intermediates to limit DNA crossover formation in cells. Has DNA decatenation activity.

Enzyme or complex: BLM-TOP3A complex